MAPK9: pathway-derived functional interactions
Reactome functional interaction network. Organism: Homo sapiens.

MAPK9 acts on [activation, catalysis] ATF2.
MAPK9 acts on [activation, same complex, same reaction, shared input] TP53.
MAPK9 acts on [activation] BAD, BCL2L11, CTNNB1, FOXO4, JUND, NR3C1.
MAPK9 acts on [catalysis] BCL2, ELK1, STAT1, STAT3.
MAPK9 inhibits (-) and is acted on by [activation, inhibition, same complex, shared input] NFATC3.
MAPK9 inhibits (-) and is acted on by [activation, inhibition] FOS, NFATC1, NFATC2.
MAPK9 is acted on by [activation, catalysis, inhibition] JUN.
MAPK9 is acted on by [activation, catalysis] MAP2K4, MAP2K7.
MAPK9 is acted on by [activation] APP, BDNF, CD40, CD40LG, CDC42, FLNA, FZD2, GPC3, IL18, IL18R1, IL18RAP, IL2, IL2RA, IL2RB, IL2RG, JAK1, JAK3, LCK, MAGED1, NGF, NGFR, NPM1, PRKCZ, RAC1, RALA, RALB, ROR2, SHC1, SORT1, SP1, TRAF2, TRAF3, TRAF6, WNT5A, ZNF274.
MAPK9 is acted on by [catalysis] MAP3K2, MAP3K3.
MAPK9 is acted on by [expression control] EP300.
MAPK9 is functionally linked, without direction, to [same reaction] ATF1, CCNA2, CDK2, MAPK14, RB1.
MAPK9 is functionally linked, without direction, to [shared input] CALM3.
MAPK9 is inhibited by (-) [inhibition] DUSP10.